A drug

[Properties]
  Formula: C18H21NO3
  Exact mass: 299.1521
  Mol weight: 299.36

[Efficacy]
  Analgesic (narcotic), Opioid receptor agonist

[Targets]
  OPRM1

[Pathways of the targets]
  Neuroactive ligand-receptor interaction (hsa04080)

[Class]
  Neuropsychiatric agent
  DG01564  Opioid receptor agonist
  DG01563  mu-Opioid receptor agonist
  Analgesic
  DG01984  Opioid analgesics

Name of this drug: Metopon (BAN)
KEGG drug D12690
Also called: Methyldihydromorphinone

[Classification]
  Drug groups > Neuropsychiatric agent > DG01564  Opioid receptor agonist > DG01563  mu-Opioid receptor agonist
  Drug groups > Analgesic > DG01984  Opioid analgesics
  Target-based classification of drugs > G Protein-coupled receptors > Rhodopsin family > Opioid > OPRM1
  Narcotics and psychotropics in Japan [br08308.html] > Narcotics by Control Act Article 2 Table 1 (76 substances)

[Cross-references]
  CAS: 143-52-2
  PubChem: 497621103
